Organism: Pseudomonas aeruginosa PAO1
Source: PAMDB

## Proteins
Fatty acid oxidation complex subunit alpha (fadB, PA3014)

## Metabolites
Water

Pathway: Limonene and pinene degradation (pae00903)